MNXR129391: carboxylesterase

Reaction: p-Nitrophenyl valerate + H2O = 2 H(+) + pentanoate + 4-nitrophenol
Mass and charge balanced.
EC numbers: 3.1.1; 3.1.1.1 (carboxylesterase); 3.1.1.2 (arylesterase)

The same reaction in each source database:
- SABIO-RK 10047: H2O + p-Nitrophenyl valerate = Pentanoate + p-Nitrophenol
